XMC
KEGG compound C18771
Also called: 3,5-Xylyl methylcarbamate; Cosban

## Properties
- Formula: C10H13NO2
- Exact mass: 179.0946
- Mol weight: 179.22

## Classification
- Pesticides > Pesticides > Insecticides > Carbamate insecticides

## Cross-references
- CAS: 2655-14-3
- PubChem: 124489445
- ChEBI: 38571
